Pathway: butanoate metabolism
Organism: Cupriavidus necator (strain ATCC 17699 / DSM 428 / KCTC 22496 / NCIMB 10442 / H16 / Stanier 337) (Ralstonia eutropha)

Class: Lipid metabolism

Member: D-(-)-3-hydroxybutyrate oligomer hydrolase, gene phaZ2 (H16_A2251), UniProt Q0K9H3, EC 3.1.1.22
  (3R)-hydroxybutanoate dimer + H2O = 2 (R)-3-hydroxybutanoate + H(+) [RHEA:10172]
  Regulation: Inhibited by diisopropylfluorophosphate (DFP).
  Location: Cytoplasm
  Evidence for the pathway: by sequence model
